histone deacetylase 10
KEGG ortholog K18671
Symbol: HDAC10
EC: 3.5.1.98

## Pathways
Neutrophil extracellular trap formation (map04613)
Alcoholism (map05034)
Viral carcinogenesis (map05203)

## Functional classification
KEGG Orthology (KO) > Brite Hierarchies > Protein families: genetic information processing > Chromosome and associated proteins
Enzymes > 3. Hydrolases > 3.5  Acting on carbon-nitrogen bonds, other than peptide bonds > 3.5.1  In linear amides > 3.5.1.98  histone deacetylase
Chromosome and associated proteins > Eukaryotic type > Histone modification proteins > HDACs (histone deacetylases) > Class II HDACs

## Genes in model organisms
Homo sapiens (human): HDAC10
Mus musculus (house mouse): Hdac10
Rattus norvegicus (rat): Hdac10
Danio rerio (zebrafish): hdac10

## Cross-references
GO: 0004407

## References
Oehme I et al. Histone deacetylase 10 promotes autophagy-mediated cell survival. Proc Natl Acad Sci U S A 110:E2592-601 (2013) doi:10.1073/pnas.1300113110
Tong JJ et al. Identification of HDAC10, a novel class II human histone deacetylase containing a leucine-rich domain. Nucleic Acids Res 30:1114-23 (2002) doi:10.1093/nar/30.5.1114
